Automatic matches of the figure's words to Homo sapiens gene names (unchecked): RGS2, TPK1, MAPK14, MAPK12, PRKAR1A, STK24, GPHA2, MAPK13, MAPK3, MAPK10, PRKACA, MAPK9, PRKAR1B, PRKACG, PRKAR2B, MAPK11, MAPK1, PRKAR2A, MAPK8, PRKACB

Caption: Fig. 1. Overview of pheromone and glucose signalling in S. cerevisiae. The putative glucose receptor Gpr1 activates the Gα protein Gpa2, for which no β or γ subunits have been identified yet. Rgs2 stimulates the GTPase activity of Gpa2 and thus inhibits glucose-induced cAMP signalling. Gpa2 is thought to activate adenylate cyclase (Cdc35/Cyr1) but direct biochemical evidence for this is still lacking. The basal activity of adenylate cyclase also depends on the Ras1 and Ras2 proteins of which the signalling function, if any, remains unclear. Activation of PKA by cAMP results in stimulation of growth and pseudohyphal differentiation, loss of stress resistance, mobilization of trehalose and glycogen and in reduced life-span. Pheromone sensing depends on the Ste2 and Ste3 receptors that respectively bind α- and a-factor and that transmit the signal to the heterotrimeric G-protein consisting of the Gα protein Gpa1 and the βγ subunit Ste4 and Ste18. The RGS protein Sst2 is able to diminish signalling by stimulating the GTPase activity of Gpa1. Ste4 recruits both the scaffolding protein Ste5 and Ste20 (which can also be stimulated by Cdc42) to the membrane resulting in activation of the mating MAP kinase cascade (Ste11, Ste7 and Fus3). Activation of the MAP kinase pathway results in growth arrest and conjugation.
Paper: Sex and sugar in yeast: two distinct GPCR systems. Matthias Versele, et al. EMBO Rep. 2001 Jul 7;2(7):574-579. PMC1083946
Pathway figure: Sex and sugar in yeast: two distinct GPCR systems
